# BPSL1304 regulon

Organism: Burkholderia xenovorans LB400
Source: RegPrecise 3
Regulator type: Transcription factor
Regulation mode: repressor
Size: 6 genes in 2 operons
Method: comparative genomics reconstruction; positions are relative to the first gene's start codon

Regulated operons:
- RSc1791-RSc1792-RSc1793-RSc1794-RSc1795. Site: CGACGAAAACGTTTACATCC at -138 (score 6.4). Genes: RSc1791 (Bxe_A1468): Predicted sugar ABC transporter, substrate-binding protein; RSc1792 (Bxe_A1467): Predicted sugar ABC transporter, permease protein 1; RSc1793 (Bxe_A1466): Predicted sugar ABC transporter, permease protein 2; RSc1794 (Bxe_A1465): Predicted sugar ABC transporter, ATP-binding protein; RSc1795 (Bxe_A1464): 3',5'-cyclic-nucleotide phosphodiesterase (EC 3.1.4.17).
- BPSL1304. Site: TCACGAAAACGTTTACGAGC at -33 (score 5.6). Genes: BPSL1304 (Bxe_A1469): Predicted sugar utilization transcriptional regulator, LacI family.

Biological process: Sugar utilization
Regulator family: LacI
Regulator locus tag: Bxe_A1469
Regulog: BPSL1304 - Burkholderia
